# PARP1-TDP1 complex

Organism: Homo sapiens
Source: CORUM
Cell line: HCT116 cells
Purification: anti tag coimmunoprecipitation; pull down
Reference: PMID 24493735

TDP1 bound to PARP1 is stabilized by PARylation via PARP1 enhancing its recruitment to DNA damage sites. The PARP1-TDP1 complex in turn recruits XRCC1 to Top1 cleavage complex-induced DNA damage sites.

Subunits (2):
- PARP1 (poly(ADP-ribose) polymerase 1): Poly [ADP-ribose] polymerase 1
- TDP1 (tyrosyl-DNA phosphodiesterase 1): Tyrosyl-DNA phosphodiesterase 1

Synonyms: TDP1-PARP1 complex
Functions: DNA repair; DNA damage response
